1-18:2-2-16:0-digalactosyldiacylglycerol (cpd25070) in ModelSEED biochemistry

formula C49H88O15, charge 0, mass 916.0; SMILES CCCCC/C=C\C/C=C\CCCCCCCC(=O)OC[C@H](CO[C@@H]1O[C@H](CO[C@@H]2O[C@H](CO)[C@H](O)[C@H](O)[C@H]2O)[C@H](O)[C@H](O)[C@H]1O)OC(=O)CCCCCCCCCCCCCCC; InChIKey UZXCPFISFMJPAV-GNSPKCTRSA-N

Synonyms: 18:2-16:0-DGDG

MetaCyc CPD-8161

Formed in:
- UDP-galactose + 1-(9Z,12Z-octadecadienoyl)-2-hexadecanoyl-3-O-beta-D-galactosyl-sn-glycerol <=> UDP + H+ + 1-18:2-2-16:0-digalactosyldiacylglycerol (rxn22691, EC 2.4.1.241)
- 1-18:1-2-16:0-digalactosyldiacylglycerol <=> 2 H+ + 1-18:2-2-16:0-digalactosyldiacylglycerol (rxn24859, EC 1.14.99.-)
- 1-18:2-2-16:0-digalactosyldiacylglycerol [inside] <=> 1-18:2-2-16:0-digalactosyldiacylglycerol [outside] (rxn32784)
- 1-(9Z,12Z-octadecadienoyl)-2-hexadecanoyl-3-O-beta-D-galactosyl-sn-glycerol + UDP-D-galactopyranose <=> UDP + H+ + 1-18:2-2-16:0-digalactosyldiacylglycerol (rxn37716, EC 2.4.1.241)
- UDP-galactose + 1-(9Z-octadecenoyl)-2-hexadecanoyl-3-O-beta-D-galactosyl-sn-glycerol <=> UDP + 3 H+ + 1-18:2-2-16:0-digalactosyldiacylglycerol (rxn38912, EC 2.4.1.241)
- UDP-galactose + 1-(9Z-octadecenoyl)-2-(7Z-hexadecenoyl)-3-O-beta-D-galactosyl-sn-glycerol, <=> UDP + H+ + 1-18:2-2-16:0-digalactosyldiacylglycerol (rxn38917, EC 2.4.1.241)
- UDP-galactose + 3 H+ + 1-(9Z,12Z-octadecadienoyl)-2-(7Z,10Z-hexadecadienoyl)-3-O-beta-D-galactosyl-sn-glycerol <=> UDP + 1-18:2-2-16:0-digalactosyldiacylglycerol (rxn38922, EC 2.4.1.241)
- UDP-galactose + H+ + 1-(9Z,12Z,15Z-octadecatrienoyl)-2-hexadecanoyl-3-O-beta-D-galactosyl-sn-glycerol <=> UDP + 1-18:2-2-16:0-digalactosyldiacylglycerol (rxn38936, EC 2.4.1.241)
- UDP-galactose + H+ + 1-(9Z,12Z-octadecadienoyl)-2-(7Z-hexadecenoyl)-3-O-beta-D-galactosyl-sn-glycerol <=> UDP + 1-18:2-2-16:0-digalactosyldiacylglycerol (rxn38940, EC 2.4.1.241)
- UDP-galactose + 3 H+ + 1-(9Z,12Z,15Z-octadecatrienoyl)-2-(7Z-hexadecenoyl)-3-O-beta-D-galactosyl-sn-glycerol <=> UDP + 1-18:2-2-16:0-digalactosyldiacylglycerol (rxn38945, EC 2.4.1.241)
- UDP-galactose + H+ + 1-(9Z-octadecenoyl)-2-(7Z,10Z-hexadecadienoyl)-3-O-beta-D-galactosyl-sn-glycerol <=> UDP + 1-18:2-2-16:0-digalactosyldiacylglycerol (rxn38950, EC 2.4.1.241)
- UDP-galactose + 3 H+ + 1-(9Z-octadecenoyl)-2-(7Z,10Z,13Z-hexadecatrienoyl)-3-O-beta-D-galactosyl-sn-glycerol <=> UDP + 1-18:2-2-16:0-digalactosyldiacylglycerol (rxn38960, EC 2.4.1.241)
- O2 + 2 H+ + 1-18:1-2-16:0-digalactosyldiacylglycerol + 2 Reduced-ferredoxins <=> 2 H2O + 1-18:2-2-16:0-digalactosyldiacylglycerol + 2 Oxidized-ferredoxins (rxn43676)
Consumed in:
- 1-18:2-2-16:0-digalactosyldiacylglycerol <=> 2 H+ + 1-18:3-2-16:0-digalactosyldiacylglycerol (rxn24861, EC 1.14.99.-)
- UDP + 1-18:2-2-16:0-digalactosyldiacylglycerol => UDP-galactose + 7 H+ + 1-(9Z,12Z,15Z-octadecatrienoyl)-2-(7Z,10Z,13Z-hexadecatrienoyl)-3-O-beta-D-galactosyl-sn-glycerol (rxn38927, EC 2.4.1.241)
- UDP + 1-18:2-2-16:0-digalactosyldiacylglycerol => UDP-galactose + 5 H+ + 1-(9Z,12Z,15Z-octadecatrienoyl)-2-(7Z,10Z-hexadecadienoyl)-3-O-beta-D-galactosyl-sn-glycerol (rxn38955, EC 2.4.1.241)
- UDP + 1-18:2-2-16:0-digalactosyldiacylglycerol => UDP-galactose + 5 H+ + 1-(9Z,12Z-octadecadienoyl)-2-(7Z,10Z,13Z-hexadecatrienoyl)-3-O-beta-D-galactosyl-sn-glycerol (rxn38965, EC 2.4.1.241)
- O2 + 1-18:2-2-16:0-digalactosyldiacylglycerol + Donor-H2 <=> 2 H2O + Acceptor + 1-18:3-2-16:0-digalactosyldiacylglycerol (rxn46136)